# SRP-independent targeting protein 3
KEGG ortholog K27165
Symbol: SND3, PHO88

## Pathways
- Protein export (map03060)

## Functional classification
- KEGG Orthology (KO) > Brite Hierarchies > Protein families: signaling and cellular processes > Transporters
- Transporters > Other transporters > Others

## Genes in model organisms
- Saccharomyces cerevisiae (budding yeast): SND3
- Schizosaccharomyces pombe (fission yeast): snd301, snd302

## Cross-references
- COG: COG5065
- TC: 9.A.64.1

## References
- Aviram N et al. The SND proteins constitute an alternative targeting route to the endoplasmic reticulum. Nature 540:134-138 (2016) PMID:27905431
